baculoviral IAP repeat-containing protein 1
KEGG ortholog K12807
Symbol: NAIP, BIRC1

Pathways:
  NOD-like receptor signaling pathway (map04621)
  Pathogenic Escherichia coli infection (map05130)
  Shigellosis (map05131)
  Salmonella infection (map05132)
  Legionellosis (map05134)

Functional classification:
  KEGG Orthology (KO) > Brite Hierarchies > Protein families: metabolism > Peptidases and inhibitors
  KEGG Orthology (KO) > Brite Hierarchies > Protein families: signaling and cellular processes > Pattern recognition receptors
  Peptidases and inhibitors > Peptidase inhibitors > Family I32: IAP family
  Pattern recognition receptors > Cytoplasmic pattern recognition receptors > NOD-like receptors

Genes in model organisms:
  Homo sapiens (human): NAIP
  Mus musculus (house mouse): Naip1, Naip2, Naip5, Naip6, Naip7
  Rattus norvegicus (rat): Naip6, Naip5

Cross-references:
  GO: 0043027

References:
  Roy N et al. The gene for neuronal apoptosis inhibitory protein is partially deleted in individuals with spinal muscular atrophy. Cell 80:167-78 (1995) PMID:7813013
